Pathway: CTP biosynthesis via de novo pathway
Organism: Streptococcus agalactiae serotype V (strain ATCC BAA-611 / 2603 V/R)

Class: Pyrimidine metabolism

Sub-pathway: UDP from UMP (UMPK route)
Step 1 of 1: Uridylate kinase, gene pyrH (SAG1513), UniProt Q8DYG8, EC 2.7.4.22
  UMP + ATP = UDP + ADP [RHEA:24400]
  Regulation: Allosterically activated by GTP. Inhibited by UTP.
  Location: Cytoplasm
  Function: Catalyzes the reversible phosphorylation of UMP to UDP.
  Evidence for the pathway: by sequence model

Sub-pathway: CTP from UDP
Step 2 of 2: CTP synthase, gene pyrG (SAG0107), UniProt Q8E290, EC 6.3.4.2
  UTP + L-glutamine + ATP + H2O = CTP + L-glutamate + ADP + phosphate + 2 H(+) [RHEA:26426]
  L-glutamine + H2O = L-glutamate + NH4(+) [RHEA:15889]
  UTP + NH4(+) + ATP = CTP + ADP + phosphate + 2 H(+) [RHEA:16597]
  Regulation: Allosterically activated by GTP, when glutamine is the substrate; GTP has no effect on the reaction when ammonia is the substrate. The allosteric effector GTP functions by stabilizing the protein conformation that binds the tetrahedral intermediate(s) formed during glutamine hydrolysis. Inhibited by the product CTP, via allosteric rather than competitive inhibition.
  Function: Catalyzes the ATP-dependent amination of UTP to CTP with either L-glutamine or ammonia as the source of nitrogen. Regulates intracellular CTP levels through interactions with the four ribonucleotide triphosphates.
  Evidence for the pathway: by sequence model
